Pathway figure: Enzymatic Cascade Reactions for the Synthesis of Chiral Amino Alcohols from L-lysine
Paper: Enzymatic Cascade Reactions for the Synthesis of Chiral Amino Alcohols from L-lysine. Aurélie Fossey-Jouenne, et al. J Vis Exp. 2018;(132):56926. PMC5931277, F3

Caption: Decarboxylation is a common reaction in metabolism. In particular, amino acid DCs (EC 4.1.1) are cofactor-free (pyruvoyl-dependent) or PLP-dependent enzymes, and catalyze the decarboxylation of amino acids into the corresponding polyamines in bacteria and higher organisms. The mono- and dihydroxy compounds () 4-7, 10-11 correspond to hydroxylated cadaverine, the diamine obtained by decarboxylation of L-lysine. Cadaverine is a key building block for the chemical industry, specifically it is a component of polyamide and polyurethane polymers. Therefore, bio-based production of this diamine from renewable resources has attracted attention as an alternative to the petroleum-based route, and various microorganisms have been engineered for this purpose. In these metabolic pathways, lysine DC (LDC) is the key enzyme. LDC is a PLP-dependent enzyme belonging to the alanine racemase (AR) structural family. The PLP-dependent DCs (PLP-DCs) are known to be highly substrate-specific. However, a few enzymes own the capability of slight promiscuity, being active towards both L-ornithine and L-lysine amino acids, as for example the LDC from Selenomonas rumirantium (LDCSrum), which has similar kinetic constants for lysine and ornithine decarboxylation. This extended substrate specificity makes this enzyme a good candidate for the decarboxylation of mono- and di-hydroxy-L-lysine. In addition, to find DCs active towards the hydroxyl derivatives of lysine, we examined the genomic context of the genes encoding the αKAO enzymes. Indeed, in prokaryotic genomes the genes encoding enzymes involved in the same biosynthetic pathway are generally co-localized in gene clusters. The KDO2 (from Chitinophaga pinensis) gene was found co-localized with a gene encoding putative PLP-DC (). In contrast, no gene encoding for DC has been found when analyzing the genomic context of the KDO1 dioxygenase. The PLP-DC protein from C. pinensis (DCCpin) was therefore selected as a promising candidate to catalyze the decarboxylation step of the cascade reaction.
